H3K79 methylation pathway and potential therapeutic targets
Tri-methylation of H3K79 is decreased in TGF-β1-induced epithelial-to-mesenchymal transition in lung cancer. Emilie Evanno, et al. Clin Epigenetics. 2017;9:80. PMC5549304, F6

H3K79 methylation pathway and potential therapeutic targets. Histone acetylation is recognized and bound by BET bromodomain proteins (e.g., BRD4) which induced the protein complex RNF20/RNF40/WAC activation and H2BK120 ubiquitination. DOT1L which activity is stimulated by H2BK120ub1 further methylates H3K79. BRD4 and DOT1L can be inhibited by PFI-1 and EPZ5676/SGC0946, respectively

Possible Homo sapiens genes, matched automatically to the figure's text: BRD4, RNF20, WAC, RNF40
